TLE3 acts as a chromatin adapter that mediates differentiation of white adipocytes and prevents browning of adipocytes (Human).
Organism: Homo sapiens
Type: Gene Ontology causal activity model
Gene products: EHMT1, MED1, PPARG, PRDM16, TLE3

Activities:
1. nuclear receptor activity, enabled by PPARG [sequence similarity: GO_REF:0000024]
   input: TLE3 [GO_REF:0000024]
   occurs in: nucleus [GO_REF:0000024]
   part of: fat cell differentiation [GO_REF:0000024]
   small-molecule activator (+): 15-deoxy-Delta(12,14)-prostaglandin J2(1-)
   directly positively regulates (+) step 2 (TLE3 transcription coactivator activity) [sequence similarity: GO_REF:0000024]

2. transcription coactivator activity, enabled by TLE3 [sequence similarity: GO_REF:0000024]
   occurs in: chromatin [GO_REF:0000024]
   part of: white fat cell differentiation [GO_REF:0000024]
   directly negatively regulates (-) step 5 (PRDM16 transcription corepressor activity) [sequence similarity: GO_REF:0000024]; step 3 (PRDM16 transcription coactivator activity) [sequence similarity: GO_REF:0000024]

3. transcription coactivator activity, enabled by PRDM16 [sequence similarity: GO_REF:0000024]
   input: MED1 [GO_REF:0000024]
   occurs in: chromatin [GO_REF:0000024]
   part of: protein localization to chromatin (part of brown fat cell differentiation) [GO_REF:0000024]
   directly positively regulates (+) step 4 (mediator complex transcription coactivator activity) [sequence similarity: GO_REF:0000024]

4. transcription coactivator activity, enabled by mediator complex [direct assay: PMID 15989967]
   occurs in: chromatin [PMID 15989967]
   part of: RNA polymerase II preinitiation complex assembly (part of positive regulation of brown fat cell differentiation) [PMID 15989967]

5. transcription corepressor activity, enabled by PRDM16 [sequence similarity: GO_REF:0000024]
   input: EHMT1 [GO_REF:0000024]
   occurs in: chromatin [GO_REF:0000024]
   part of: protein localization to chromatin (part of brown fat cell differentiation) [GO_REF:0000024]
   directly positively regulates (+) step 7 (EHMT1 histone H3K9me2 methyltransferase activity) [sequence similarity: GO_REF:0000024]; step 6 (EHMT1 histone H3K9 trimethyltransferase activity) [sequence similarity: GO_REF:0000024]

6. histone H3K9 trimethyltransferase activity, enabled by EHMT1 [sequence similarity: GO_REF:0000024]
   occurs in: chromatin [GO_REF:0000024]
   part of: brown fat cell differentiation [GO_REF:0000024]

7. histone H3K9me2 methyltransferase activity, enabled by EHMT1 [sequence similarity: GO_REF:0000024]
   occurs in: chromatin [GO_REF:0000024]
   part of: brown fat cell differentiation [GO_REF:0000024]